One subsystem of Human-GEM, a genome-scale metabolic model of Homo sapiens: 67 reactions and 14 genes.

1. Butanoate:CoA ligase (AMP-forming), EC 6.2.1.2
   ATP + butyrate + CoA => AMP + butyryl-CoA + PPi  (cytosol)
   Genes: ACSM3 or ACSM2B or ACSM1 or ACSM5 or ACSM2A or ACSM4
   Rhea 46172; KEGG R01176; MetaNetX MNXR147173

2. medium-chain acyl-CoA ligase (valeric acid), EC 6.2.1.2
   ATP + CoA + valeric acid => AMP + pentanoyl-CoA + PPi  (cytosol)
   Genes: ACSM3 or ACSM2B or ACSM1 or ACSM5 or ACSM2A or ACSM4
   Rhea 46168; MetaNetX MNXR189494

3. medium-chain acyl-CoA ligase (hexanoic acid), EC 6.2.1.2
   ATP + CoA + hexanoic acid => AMP + hexanoyl-CoA + PPi  (cytosol)
   Genes: ACSM3 or ACSM2B or ACSM1 or ACSM5 or ACSM2A or ACSM4
   Rhea 43740; MetaNetX MNXR189291

4. medium-chain acyl-CoA ligase (heptylic acid), EC 6.2.1.2
   ATP + CoA + heptylic acid => AMP + heptanoyl-CoA + PPi  (cytosol)
   Genes: ACSM3 or ACSM2B or ACSM1 or ACSM5 or ACSM2A or ACSM4
   Rhea 44088; MetaNetX MNXR189488

5. medium-chain acyl-CoA ligase (octanoic acid), EC 6.2.1.2
   ATP + CoA + octanoic acid => AMP + octanoyl-CoA + PPi  (cytosol)
   Genes: ACSM3 or ACSM2B or ACSM1 or ACSM5 or ACSM2A or ACSM4
   Rhea 33631; MetaNetX MNXR191037

6. medium-chain acyl-CoA ligase (nonanoic acid), EC 6.2.1.2
   ATP + CoA + nonanoic acid => AMP + nonanoyl-CoA + PPi  (cytosol)
   Genes: ACSM3 or ACSM2B or ACSM1 or ACSM5 or ACSM2A or ACSM4
   Rhea 54952; MetaNetX MNXR131750

7. medium-chain acyl-CoA ligase (decanoic acid), EC 6.2.1.2
   ATP + CoA + decanoic acid => AMP + decanoyl-CoA + PPi  (cytosol)
   Genes: ACSM3 or ACSM2B or ACSM1 or ACSM5 or ACSM2A or ACSM4
   Rhea 33627; MetaNetX MNXR190996

8. medium-chain acyl-CoA ligase (undecylic acid), EC 6.2.1.2
   ATP + CoA + undecylic acid => AMP + PPi + undecanoyl-CoA  (cytosol)
   Genes: ACSM3 or ACSM2B or ACSM1 or ACSM5 or ACSM2A or ACSM4
   Rhea 44080; MetaNetX MNXR158252

9. long-chain-fatty-acid-CoA ligase (lauric acid), EC 6.2.1.3
   ATP + CoA + lauric acid => AMP + lauroyl-CoA + PPi  (cytosol)
   Genes: ACSL4 or ACSBG1 or ACSL3 or ACSBG2 or SLC27A2 or ACSL1 or ACSL6 or ACSL5
   Rhea 33623; MetaNetX MNXR191000

10. long-chain-fatty-acid-CoA ligase (tridecylic acid), EC 6.2.1.3
   ATP + CoA + tridecylic acid => AMP + PPi + tridecanoyl-CoA  (cytosol)
   Genes: ACSL4 or ACSBG1 or ACSL3 or ACSBG2 or SLC27A2 or ACSL1 or ACSL6 or ACSL5
   MetaNetX MNXR158254

11. long-chain-fatty-acid-CoA ligase (myristic acid), EC 6.2.1.3
   ATP + CoA + myristic acid => AMP + myristoyl-CoA + PPi  (cytosol)
   Genes: ACSL4 or ACSBG1 or ACSL3 or ACSBG2 or SLC27A2 or ACSL1 or ACSL6 or ACSL5
   Rhea 33619; MetaNetX MNXR191004

12. long-chain-fatty-acid-CoA ligase ((9E)-tetradecenoic acid), EC 6.2.1.3
   (9E)-tetradecenoic acid + ATP + CoA => (9E)-tetradecenoyl-CoA + AMP + PPi  (cytosol)
   Genes: ACSL4 or ACSBG1 or ACSL3 or ACSBG2 or SLC27A2 or ACSL1 or ACSL6 or ACSL5

13. long-chain-fatty-acid-CoA ligase ((7Z)-tetradecenoic acid), EC 6.2.1.3
   (7Z)-tetradecenoic acid + ATP + CoA => (7Z)-tetradecenoyl-CoA + AMP + PPi  (cytosol)
   Genes: ACSL4 or ACSBG1 or ACSL3 or ACSBG2 or SLC27A2 or ACSL1 or ACSL6 or ACSL5

14. long-chain-fatty-acid-CoA ligase (physeteric acid), EC 6.2.1.3
   ATP + CoA + physeteric acid => 5-tetradecenoyl-CoA + AMP + PPi  (cytosol)
   Genes: ACSL4 or ACSBG1 or ACSL3 or ACSBG2 or SLC27A2 or ACSL1 or ACSL6 or ACSL5
   MetaNetX MNXR158262

15. long-chain-fatty-acid-CoA ligase (pentadecylic acid), EC 6.2.1.3
   ATP + CoA + pentadecylic acid => AMP + pentadecanoyl-CoA + PPi  (cytosol)
   Genes: ACSL4 or ACSBG1 or ACSL3 or ACSBG2 or SLC27A2 or ACSL1 or ACSL6 or ACSL5
   MetaNetX MNXR168455

16. Palmitate:CoA ligase (AMP-forming), EC 6.2.1.3
   ATP + CoA + palmitate => AMP + palmitoyl-CoA + PPi  (cytosol)
   Genes: ACSL4 or ACSBG1 or ACSL3 or ACSBG2 or SLC27A2 or ACSL1 or ACSL6 or ACSL5
   Evidence: PMID 8584017, 10548543, 17379924, 17681178
   Rhea 30751; KEGG R01280; MetaNetX MNXR191008

17. long-chain-fatty-acid-CoA ligase (palmitolate), EC 6.2.1.3
   ATP + CoA + palmitolate => AMP + palmitoleoyl-CoA + PPi  (cytosol)
   Genes: ACSL4 or ACSBG1 or ACSL3 or ACSBG2 or SLC27A2 or ACSL1 or ACSL6 or ACSL5
   Evidence: PMID 8584017, 9784915, 10479480
   Rhea 33647; MetaNetX MNXR191014

18. long-chain-fatty-acid-CoA ligase (7-palmitoleic acid), EC 6.2.1.3
   7-palmitoleic acid + ATP + CoA => 7-hexadecenoyl-CoA + AMP + PPi  (cytosol)
   Genes: ACSL4 or ACSBG1 or ACSL3 or ACSBG2 or SLC27A2 or ACSL1 or ACSL6 or ACSL5

19. long-chain-fatty-acid-CoA ligase (margaric acid), EC 6.2.1.3
   ATP + CoA + margaric acid => AMP + heptadecanoyl-CoA + PPi  (cytosol)
   Genes: ACSL4 or ACSBG1 or ACSL3 or ACSBG2 or SLC27A2 or ACSL1 or ACSL6 or ACSL5
   Rhea 44084; MetaNetX MNXR191016

20. long-chain-fatty-acid-CoA ligase ((10Z)-heptadecenoic acid), EC 6.2.1.3
   (10Z)-heptadecenoic acid + ATP + CoA => (10Z)-heptadecenoyl-CoA + AMP + PPi  (cytosol)
   Genes: ACSL4 or ACSBG1 or ACSL3 or ACSBG2 or SLC27A2 or ACSL1 or ACSL6 or ACSL5

21. long-chain-fatty-acid-CoA ligase (9-heptadecylenic acid), EC 6.2.1.3
   9-heptadecylenic acid + ATP + CoA => 9-heptadecenoyl-CoA + AMP + PPi  (cytosol)
   Genes: ACSL4 or ACSBG1 or ACSL3 or ACSBG2 or SLC27A2 or ACSL1 or ACSL6 or ACSL5

22. long-chain-fatty-acid-CoA ligase (stearate), EC 6.2.1.3
   ATP + CoA + stearate => AMP + PPi + stearoyl-CoA  (cytosol)
   Genes: ACSL4 or ACSBG1 or ACSL3 or SLC27A2 or ACSL1 or ACSL6 or ACSL5 or ACSBG2
   Evidence: PMID 8584017
   Rhea 33615; MetaNetX MNXR137208

23. long-chain-fatty-acid-CoA ligase ((13Z)-octadecenoic acid), EC 6.2.1.3
   (13Z)-octadecenoic acid + ATP + CoA => (13Z)-octadecenoyl-CoA + AMP + PPi  (cytosol)
   Genes: ACSL4 or ACSBG1 or ACSL3 or ACSBG2 or SLC27A2 or ACSL1 or ACSL6 or ACSL5

24. long-chain-fatty-acid-CoA ligase (cis-vaccenic acid), EC 6.2.1.3
   ATP + cis-vaccenic acid + CoA => AMP + cis-vaccenoyl-CoA + PPi  (cytosol)
   Genes: ACSL4 or ACSBG1 or ACSL3 or ACSBG2 or SLC27A2 or ACSL1 or ACSL6 or ACSL5

25. long-chain-fatty-acid-CoA ligase (oleate), EC 6.2.1.3
   ATP + CoA + oleate => AMP + oleoyl-CoA + PPi  (cytosol)
   Genes: ACSL4 or ACSBG1 or ACSL3 or ACSBG2 or SLC27A2 or ACSL1 or ACSL6 or ACSL5
   Evidence: PMID 8584017
   Rhea 33607; MetaNetX MNXR151340

26. long-chain-fatty-acid-CoA ligase (elaidate), EC 6.2.1.3
   ATP + CoA + elaidate => (9E)-octadecenoyl-CoA + AMP + PPi  (cytosol)
   Genes: ACSL4 or ACSBG1 or ACSL3 or ACSBG2 or SLC27A2 or ACSL1 or ACSL6 or ACSL5

27. long-chain-fatty-acid-CoA ligase ((7Z)-octadecenoic acid), EC 6.2.1.3
   (7Z)-octadecenoic acid + ATP + CoA => (13Z)-octadecenoyl-CoA + AMP + PPi  (cytosol)
   Genes: ACSL4 or ACSBG1 or ACSL3 or ACSBG2 or SLC27A2 or ACSL1 or ACSL6 or ACSL5

28. long-chain-fatty-acid-CoA ligase ((6Z,9Z)-octadecadienoic acid), EC 6.2.1.3
   (6Z,9Z)-octadecadienoic acid + ATP + CoA => (6Z,9Z)-octadecadienoyl-CoA + AMP + PPi  (cytosol)
   Genes: ACSL4 or ACSBG1 or ACSL3 or ACSBG2 or SLC27A2 or ACSL1 or ACSL6 or ACSL5

29. long-chain-fatty-acid-CoA ligase (nonadecylic acid), EC 6.2.1.3
   ATP + CoA + nonadecylic acid => AMP + nonadecanoyl-CoA + PPi  (cytosol)
   Genes: ACSL4 or ACSBG1 or ACSL3 or ACSBG2 or SLC27A2 or ACSL1 or ACSL6 or ACSL5
   Rhea 44092; MetaNetX MNXR190368

30. long-chain-fatty-acid-CoA ligase (eicosanoate), EC 6.2.1.3
   ATP + CoA + eicosanoate => AMP + eicosanoyl-CoA + PPi  (cytosol)
   Genes: ACSL4 or ACSBG1 or ACSL3 or ACSBG2 or SLC27A2 or ACSL1 or ACSL6 or ACSL5
   Rhea 46211; MetaNetX MNXR190233

31. long-chain-fatty-acid-CoA ligase ((13Z)-eicosenoic acid), EC 6.2.1.3
   (13Z)-eicosenoic acid + ATP + CoA => (13Z)-eicosenoyl-CoA + AMP + PPi  (cytosol)
   Genes: ACSL4 or ACSBG1 or ACSL3 or ACSBG2 or SLC27A2 or ACSL1 or ACSL6 or ACSL5
   MetaNetX MNXR158293

32. long-chain-fatty-acid-CoA ligase (cis-gondoic acid), EC 6.2.1.3
   ATP + cis-gondoic acid + CoA => (11Z)-eicosenoyl-CoA + AMP + PPi  (cytosol)
   Genes: ACSL4 or ACSBG1 or ACSL3 or ACSBG2 or SLC27A2 or ACSL1 or ACSL6 or ACSL5
   MetaNetX MNXR158296

33. long-chain-fatty-acid-CoA ligase (9-eicosenoic acid), EC 6.2.1.3
   9-eicosenoic acid + ATP + CoA => 9-eicosenoyl-CoA + AMP + PPi  (cytosol)
   Genes: ACSL4 or ACSBG1 or ACSL3 or ACSBG2 or SLC27A2 or ACSL1 or ACSL6 or ACSL5

34. long-chain-fatty-acid-CoA ligase (8,11-eicosadienoic acid), EC 6.2.1.3
   8,11-eicosadienoic acid + ATP + CoA => (8Z,11Z)-eicosadienoyl-CoA + AMP + PPi  (cytosol)
   Genes: ACSL4 or ACSBG1 or ACSL3 or ACSBG2 or SLC27A2 or ACSL1 or ACSL6 or ACSL5

35. long-chain-fatty-acid-CoA ligase (mead acid), EC 6.2.1.3
   ATP + CoA + mead acid => (5Z,8Z,11Z)-eicosatrienoyl-CoA + AMP + PPi  (cytosol)
   Genes: ACSL4 or ACSBG1 or ACSL3 or ACSBG2 or SLC27A2 or ACSL1 or ACSL6 or ACSL5

36. long-chain-fatty-acid-CoA ligase (heneicosanoic acid), EC 6.2.1.3
   ATP + CoA + heneicosanoic acid => AMP + heneicosanoyl-CoA + PPi  (cytosol)
   Genes: ACSL4 or ACSBG1 or ACSL3 or ACSBG2 or SLC27A2 or ACSL1 or ACSL6 or ACSL5
   MetaNetX MNXR158306

37. long-chain-fatty-acid-CoA ligase (behenic acid), EC 6.2.1.3
   ATP + behenic acid + CoA => AMP + docosanoyl-CoA + PPi  (cytosol)
   Genes: ACSL4 or ACSBG1 or ACSL3 or ACSBG2 or SLC27A2 or ACSL1 or ACSL6 or ACSL5
   Rhea 33635; MetaNetX MNXR166897

38. long-chain-fatty-acid-CoA ligase (cis-erucic acid), EC 6.2.1.3
   ATP + cis-erucic acid + CoA => (13Z)-docosenoyl-CoA + AMP + PPi  (cytosol)
   Genes: ACSL4 or ACSBG1 or ACSL3 or ACSBG2 or SLC27A2 or ACSL1 or ACSL6 or ACSL5
   MetaNetX MNXR155971

39. long-chain-fatty-acid-CoA ligase (cis-cetoleic acid), EC 6.2.1.3
   ATP + cis-cetoleic acid + CoA => (11Z)-docosenoyl-CoA + AMP + PPi  (cytosol)
   Genes: ACSL4 or ACSBG1 or ACSL3 or ACSBG2 or SLC27A2 or ACSL1 or ACSL6 or ACSL5
   MetaNetX MNXR158312

40. long-chain-fatty-acid-CoA ligase (tricosanoic acid), EC 6.2.1.3
   ATP + CoA + tricosanoic acid => AMP + PPi + tricosanoyl-CoA  (cytosol)
   Genes: ACSL4 or ACSBG1 or ACSL3 or ACSBG2 or SLC27A2 or ACSL1 or ACSL6 or ACSL5
   MetaNetX MNXR158315

41. long-chain-fatty-acid-CoA ligase (lignocerate), EC 6.2.1.3
   ATP + CoA + lignocerate => AMP + PPi + tetracosanoyl-CoA  (cytosol)
   Genes: ACSL4 or ACSBG1 or ACSL3 or ACSBG2 or SLC27A2 or ACSL1 or ACSL6 or ACSL5
   Rhea 33639; MetaNetX MNXR191031

42. long-chain-fatty-acid-CoA ligase (nervonic acid), EC 6.2.1.3
   ATP + CoA + nervonic acid => (15Z)-tetracosenoyl-CoA + AMP + PPi  (cytosol)
   Genes: ACSL4 or ACSBG1 or ACSL3 or ACSBG2 or SLC27A2 or ACSL1 or ACSL6 or ACSL5
   MetaNetX MNXR191033

43. long-chain-fatty-acid-CoA ligase (cerotic acid), EC 6.2.1.3
   ATP + cerotic acid + CoA => AMP + hexacosanoyl-CoA + PPi  (cytosol)
   Genes: ACSL4 or ACSBG1 or ACSL3 or ACSBG2 or SLC27A2 or ACSL1 or ACSL6 or ACSL5
   Rhea 43748; MetaNetX MNXR191035

44. long-chain-fatty-acid-CoA ligase (ximenic acid), EC 6.2.1.3
   ATP + CoA + ximenic acid => AMP + hexacosenoyl-CoA + PPi  (cytosol)
   Genes: ACSL4 or ACSBG1 or ACSL3 or ACSBG2 or SLC27A2 or ACSL1 or ACSL6 or ACSL5
   MetaNetX MNXR158319

45. long-chain-fatty-acid-CoA ligase (linolenate), EC 6.2.1.3
   ATP + CoA + linolenate => AMP + linolenoyl-CoA + PPi  (cytosol)
   Genes: ACSL4 or ACSBG1 or ACSL3 or ACSBG2 or SLC27A2 or ACSL1 or ACSL6 or ACSL5
   Rhea 44936; MetaNetX MNXR175545

46. long-chain-fatty-acid-CoA ligase (stearidonic acid), EC 6.2.1.3
   ATP + CoA + stearidonic acid => (6Z,9Z,12Z,15Z)-octadecatetraenoyl-CoA + AMP + PPi  (cytosol)
   Genes: ACSL4 or ACSBG1 or ACSL3 or ACSBG2 or SLC27A2 or ACSL1 or ACSL6 or ACSL5
   MetaNetX MNXR99179

47. long-chain-fatty-acid-CoA ligase (omega-3-arachidonic acid), EC 6.2.1.3
   ATP + CoA + omega-3-arachidonic acid => (8Z,11Z,14Z,17Z)-eicosatetraenoyl-CoA + AMP + PPi  (cytosol)
   Genes: ACSL4 or ACSBG1 or ACSL3 or ACSBG2 or SLC27A2 or ACSL1 or ACSL6 or ACSL5
   MetaNetX MNXR99184

48. long-chain-fatty-acid-CoA ligase (EPA), EC 6.2.1.3
   ATP + CoA + EPA => (5Z,8Z,11Z,14Z,17Z)-eicosapentaenoyl-CoA + AMP + PPi  (cytosol)
   Genes: ACSL4 or ACSBG1 or ACSL3 or ACSBG2 or SLC27A2 or ACSL1 or ACSL6 or ACSL5
   Evidence: PMID 10479480, 9784915
   Rhea 67848; MetaNetX MNXR191535

49. long-chain-fatty-acid-CoA ligase (DPA), EC 6.2.1.3
   ATP + CoA + DPA => (7Z,10Z,13Z,16Z,19Z)-docosapentaenoyl-CoA + AMP + PPi  (cytosol)
   Genes: ACSL4 or ACSBG1 or ACSL3 or ACSBG2 or SLC27A2 or ACSL1 or ACSL6 or ACSL5
   MetaNetX MNXR99189

50. long-chain-fatty-acid-CoA ligase ((9Z,12Z,15Z,18Z,21Z)-TPA), EC 6.2.1.3
   (9Z,12Z,15Z,18Z,21Z)-TPA + ATP + CoA => (9Z,12Z,15Z,18Z,21Z)-tetracosapentaenoyl-CoA + AMP + PPi  (cytosol)
   Genes: ACSL4 or ACSBG1 or ACSL3 or ACSBG2 or SLC27A2 or ACSL1 or ACSL6 or ACSL5
   MetaNetX MNXR99196

51. long-chain-fatty-acid-CoA ligase ((6Z,9Z,12Z,15Z,18Z,21Z)-THA), EC 6.2.1.3
   (6Z,9Z,12Z,15Z,18Z,21Z)-THA + ATP + CoA => (6Z,9Z,12Z,15Z,18Z,21Z)-tetracosahexaenoyl-CoA + AMP + PPi  (cytosol)
   Genes: ACSL4 or ACSBG1 or ACSL3 or ACSBG2 or SLC27A2 or ACSL1 or ACSL6 or ACSL5
   Evidence: PMID 9784915

52. long-chain-fatty-acid-CoA ligase (DHA), EC 6.2.1.3
   ATP + CoA + DHA => (4Z,7Z,10Z,13Z,16Z,19Z)-docosahexaenoyl-CoA + AMP + PPi  (cytosol)
   Genes: ACSL4 or ACSBG1 or ACSL3 or ACSBG2 or SLC27A2 or ACSL1 or ACSL6 or ACSL5
   Rhea 44932; MetaNetX MNXR168587

53. long-chain-fatty-acid-CoA ligase ((11Z,14Z,17Z)-eicosatrienoic acid), EC 6.2.1.3
   (11Z,14Z,17Z)-eicosatrienoic acid + ATP + CoA => (11Z,14Z,17Z)-eicosatrienoyl-CoA + AMP + PPi  (cytosol)
   Genes: ACSL4 or ACSBG1 or ACSL3 or ACSBG2 or SLC27A2 or ACSL1 or ACSL6 or ACSL5
   MetaNetX MNXR158332

54. long-chain-fatty-acid-CoA ligase (13,16,19-docosatrienoic acid), EC 6.2.1.3
   13,16,19-docosatrienoic acid + ATP + CoA => 13,16,19-docosatrienoyl-CoA + AMP + PPi  (cytosol)
   Genes: ACSL4 or ACSBG1 or ACSL3 or ACSBG2 or SLC27A2 or ACSL1 or ACSL6 or ACSL5
   MetaNetX MNXR158334

55. long-chain-fatty-acid-CoA ligase (10,13,16,19-docosatetraenoic acid), EC 6.2.1.3
   10,13,16,19-docosatetraenoic acid + ATP + CoA => 10,13,16,19-docosatetraenoyl-CoA + AMP + PPi  (cytosol)
   Genes: ACSL4 or ACSBG1 or ACSL3 or ACSBG2 or SLC27A2 or ACSL1 or ACSL6 or ACSL5
   MetaNetX MNXR158337

56. long-chain-fatty-acid-CoA ligase (12,15,18,21-tetracosatetraenoic acid), EC 6.2.1.3
   12,15,18,21-tetracosatetraenoic acid + ATP + CoA => 12,15,18,21-tetracosatetraenoyl-CoA + AMP + PPi  (cytosol)
   Genes: ACSL4 or ACSBG1 or ACSL3 or ACSBG2 or SLC27A2 or ACSL1 or ACSL6 or ACSL5
   MetaNetX MNXR158340

57. long-chain-fatty-acid-CoA ligase (linoleate), EC 6.2.1.3
   ATP + CoA + linoleate => AMP + linoleoyl-CoA + PPi  (cytosol)
   Genes: ACSL4 or ACSBG1 or ACSL3 or ACSBG2 or SLC27A2 or ACSL1 or ACSL6 or ACSL5
   Evidence: PMID 8584017
   Rhea 33651; MetaNetX MNXR153482

58. long-chain-fatty-acid-CoA ligase (gamma-linolenate), EC 6.2.1.3
   ATP + CoA + gamma-linolenate => AMP + gamma-linolenoyl-CoA + PPi  (cytosol)
   Genes: ACSL4 or ACSBG1 or ACSL3 or ACSBG2 or SLC27A2 or ACSL1 or ACSL6 or ACSL5
   Evidence: PMID 8584017
   MetaNetX MNXR191020

59. long-chain-fatty-acid-CoA ligase (dihomo-gamma-linolenate), EC 6.2.1.3
   ATP + CoA + dihomo-gamma-linolenate => AMP + dihomo-gamma-linolenoyl-CoA + PPi  (cytosol)
   Genes: ACSL4 or ACSBG1 or ACSL3 or ACSBG2 or SLC27A2 or ACSL1 or ACSL6 or ACSL5
   MetaNetX MNXR99182

60. Arachidonate:CoA ligase (AMP-forming), EC 6.2.1.3, 6.2.1.15
   arachidonate + ATP + CoA => AMP + arachidonoyl-CoA + PPi  (cytosol)
   Genes: ACSL4 or ACSBG1 or ACSL3 or ACSBG2 or SLC27A2 or ACSL1 or ACSL6 or ACSL5
   Evidence: PMID 8584017, 12525535, 11889465
   Rhea 19713; KEGG R01598; MetaNetX MNXR191026

61. long-chain-fatty-acid-CoA ligase (adrenic acid), EC 6.2.1.3
   adrenic acid + ATP + CoA => (7Z,10Z,13Z,16Z)-docosatetraenoyl-CoA + AMP + PPi  (cytosol)
   Genes: ACSL4 or ACSBG1 or ACSL3 or ACSBG2 or SLC27A2 or ACSL1 or ACSL6 or ACSL5
   MetaNetX MNXR99187

62. long-chain-fatty-acid-CoA ligase ((9Z,12Z,15Z,18Z)-TTA), EC 6.2.1.3
   (9Z,12Z,15Z,18Z)-TTA + ATP + CoA => (9Z,12Z,15Z,18Z)-tetracosatetraenoyl-CoA + AMP + PPi  (cytosol)
   Genes: ACSL4 or ACSBG1 or ACSL3 or ACSBG2 or SLC27A2 or ACSL1 or ACSL6 or ACSL5
   MetaNetX MNXR204725

63. long-chain-fatty-acid-CoA ligase ((6Z,9Z,12Z,15Z,18Z)-TPA), EC 6.2.1.3
   (6Z,9Z,12Z,15Z,18Z)-TPA + ATP + CoA => (6Z,9Z,12Z,15Z,18Z)-tetracosapentaenoyl-CoA + AMP + PPi  (cytosol)
   Genes: ACSL4 or ACSBG1 or ACSL3 or ACSBG2 or SLC27A2 or ACSL1 or ACSL6 or ACSL5
   Evidence: PMID 10479480, 9784915
   MetaNetX MNXR99195

64. long-chain-fatty-acid-CoA ligase ((4Z,7Z,10Z,13Z,16Z)-DPA), EC 6.2.1.3
   (4Z,7Z,10Z,13Z,16Z)-DPA + ATP + CoA => (4Z,7Z,10Z,13Z,16Z)-docosapentaenoyl-CoA + AMP + PPi  (cytosol)
   Genes: ACSL4 or ACSBG1 or ACSL3 or ACSBG2 or SLC27A2 or ACSL1 or ACSL6 or ACSL5
   MetaNetX MNXR99188

65. long-chain-fatty-acid-CoA ligase ((11Z,14Z)-eicosadienoic acid), EC 6.2.1.3
   (11Z,14Z)-eicosadienoic acid + ATP + CoA => (11Z,14Z)-eicosadienoyl-CoA + AMP + PPi  (cytosol)
   Genes: ACSL4 or ACSBG1 or ACSL3 or ACSBG2 or SLC27A2 or ACSL1 or ACSL6 or ACSL5
   MetaNetX MNXR158350

66. long-chain-fatty-acid-CoA ligase ((13Z,16Z)-docosadienoic acid), EC 6.2.1.3
   (13Z,16Z)-docosadienoic acid + ATP + CoA => (13Z,16Z)-docosadienoyl-CoA + AMP + PPi  (cytosol)
   Genes: ACSL4 or ACSBG1 or ACSL3 or ACSBG2 or SLC27A2 or ACSL1 or ACSL6 or ACSL5
   MetaNetX MNXR158351

67. long-chain-fatty-acid-CoA ligase ((10Z,13Z,16Z)-docosatrienoic acid), EC 6.2.1.3
   (10Z,13Z,16Z)-docosatrienoic acid + ATP + CoA => 10,13,16-docosatrienoyl-CoA + AMP + PPi  (cytosol)
   Genes: ACSL4 or ACSBG1 or ACSL3 or ACSBG2 or SLC27A2 or ACSL1 or ACSL6 or ACSL5

Genes: ACSM3, ACSM2B, ACSM1, ACSM5, ACSM2A, ACSM4, ACSL4, ACSBG1, ACSL3, ACSBG2, SLC27A2, ACSL1, ACSL6, ACSL5

Subsystem: Fatty acid activation (cytosolic)